A KEGG ortholog group

Reactions catalysed
Protein asparagine + G00008 <=> Dolichyl diphosphate + G00009 (R05976)

Pathways
N-Glycan biosynthesis (map00510)
Various types of N-glycan biosynthesis (map00513)
Metabolic pathways (map01100)
Protein processing in endoplasmic reticulum (map04141)

Modules
N-glycosylation by oligosaccharyltransferase (M00072)

Functional classification
Glycosyltransferase reactions [br08203.html] > N-Acetylglucosaminyltransferase reactions

The ortholog described above: dolichyl-diphosphooligosaccharide---protein glycosyltransferase subunit 2 (ribophorin II)
KEGG ortholog K12667
Symbol: RPN2, SWP1

Genes in model organisms
Homo sapiens (human): RPN2
Mus musculus (house mouse): Rpn2
Drosophila melanogaster (fruit fly): OstDelta
Caenorhabditis elegans (nematode): ostd-1
Saccharomyces cerevisiae (budding yeast): SWP1
Arabidopsis thaliana (thale cress): HAP6
Rattus norvegicus (rat): Rpn2
Danio rerio (zebrafish): rpn2
Oryza sativa japonica (Japanese rice): RPN-II

Cross-references
GO: 0008250
TC: 9.B.142.3

References
Chavan M et al. Subunits of the translocon interact with components of the oligosaccharyl transferase complex. J Biol Chem 280:22917-24 (2005) doi:10.1074/jbc.M502858200
